MNXR198843: (R)-Propane-1,2-diol transport via diffusion (extracellular to periplasm)

Reaction: (R)-propane-1,2-diol [side 1] = (R)-propane-1,2-diol [side 2]
Mass and charge balanced. Transport between compartments.

The same reaction in each source database:
- MetaCyc TRANS-RXN0-467: (R)-propane-1,2-diol [inside] => (R)-propane-1,2-diol [outside]
- ModelSEED rxn07919 ((R)-Propane-1,2-diol transport via diffusion (extracellular to periplasm); (R)-Propane-1,2-diol facilitated transport; (R)-Propane-1,2-diol transport via diffusion; 12PPDRtex; TRANS-RXN0-467.cp): (R)-1,2-Propanediol [inside] = (R)-1,2-Propanediol [outside]
- ModelSEED rxn07920 (TRANS-RXN0-467.cp; (R)-Propane-1,2-diol facilitated transport; (R)-Propane-1,2-diol transport via diffusion): (R)-1,2-Propanediol [outside] = (R)-1,2-Propanediol [inside]
- VMH 12PPDRte: (R)-propane-1,2-diol [cytosol] => (R)-propane-1,2-diol [extracellular]
